Left side:
- 2-amino-4-oxopteridine-6-carbaldehyde [6-formylpterin]: CHEBI:70981; formula C7H5N5O2, charge 0; SMILES Nc1nc2ncc(C=O)nc2c(=O)[nH]1
- hnu [photon]: CHEBI:30212
- O2 [dioxygen]: CHEBI:15379; formula O2, charge 0; SMILES O=O
- H2O [water]: CHEBI:15377; formula H2O, charge 0; SMILES O
Right side:
- 2-amino-4-oxopteridine-6-carboxylate [2-amino-4-oxo-6-pteridinecarboxylate(1−)]: CHEBI:232624; formula C7H4N5O3, charge -1; SMILES Nc1nc2ncc(C(=O)[O-])nc2c(=O)[nH]1
- H2O2 [hydrogen peroxide]: CHEBI:16240; formula H2O2, charge 0; SMILES OO
- H(+) [hydron]: CHEBI:15378; formula H, charge 1; SMILES [H+]
Reaction SMILES (left to right): [H]C(=O)C1=CN=C2/N=C(/N)NC(=O)C2=N1.O=O.[H]O[H]>>N/C1=N/C2=NC=C(C(=O)[O-])N=C2C(=O)N1.[H]OO[H].[H+]
Status: approved, chemically balanced.

Literature: PMID:11944885, PMID:19161402

These participants make up RHEA:83015: 2-amino-4-oxopteridine-6-carbaldehyde + hnu + O2 + H2O = 2-amino-4-oxopteridine-6-carboxylate + H2O2 + H(+)
Comment: This reaction can occur spontaneously in the presence of UV light.
